Compound: Fenchlorphos
KEGG compound C18986
Also called: Fenclofos; Ronnel

## Properties
Formula: C8H8Cl3O3PS
Exact mass: 319.8997
Mol weight: 321.5451

## Classification
Pesticides > Obsolete pesticides > Insecticides > Organophosphorus insecticides

## Comment
Same as: D05753

## Cross-references
CAS: 299-84-3
PubChem: 124489658
ChEBI: 82125
